Target: IRF9+STAT5A
Organism: Homo sapiens
Identifier: complex of P42229_Q00978

Regulation collected from pathway and interaction resources:
1. Signalling regulators without a cited paper, each activates IRF9+STAT5A: JAK1, JAK2, JAK3, TYK2 [KEGG-MEDICUS]

Intercellular roles and location: intracellular